Mechanistic pathways underlying reverse cholesterol transport from macrophages to liver
High-Density Lipoprotein Function and Dysfunction in Health and Disease. Scott T. Chiesa, et al. Cardiovasc Drugs Ther. 2019;33(2):207-219. PMC6509080, F2

Mechanistic pathways underlying reverse cholesterol transport from macrophages to liver. HDL-mediated RCT involves the removal of cholesterol from lipid-laden macrophages, where it may then be transported back to the liver for biliary excretion. In healthy individuals, nascent and mature HDL particles accept cholesterol from lipid-laden macrophages within the vascular wall via an interaction of ApoA-I with ABCA1 and ABCG1 receptors. Following their esterification by the enzyme LCAT, these cholesterol particles may undergo selective uptake to the liver via the interaction of HDL and hepatic SR-BI, or may be transferred by CETP to VLDL/LDL for hepatic uptake via LDL-R. In conditions of chronic disease or inflammation, numerous changes in this pathway have been observed that may render it dysfunctional and potentially increase atherosclerotic risk. These changes include the oxidation or displacement of ApoA-I, alterations in the activity of enzymes such as LCAT or CETP, and reduced binding of HDL to receptors such as ABCG1 or SR-BI

Possible Homo sapiens genes, matched automatically to the figure's text: APOE, ABCG1, ABCA1, LCAT, PLTP, CETP, TG, LDLR
Possible Mus musculus genes, matched automatically to the figure's text: Apoe, Abcg1, Abca1, Lcat, Pltp, Tg, Ldlr
